Pathway figure: Contrasting strategies for disrupting interferon (IFN)-mediated responses in hepatitis A virus (HAV) versus hepatitis E virus (HEV) infections
Paper: Innate Immunity to Enteric Hepatitis Viruses. Zongdi Feng, et al. Cold Spring Harb Perspect Med. 2019 Mar;9(3):a033464. PMC6396338, F6
Candidate Homo sapiens genes, from OCR of the figure and alias matching: TLR3, TYK2, MAVS, IRF3, STAT2

Caption: Contrasting strategies for disrupting interferon (IFN)-mediated responses in hepatitis A virus (HAV) versus hepatitis E virus (HEV) infections. (A) In HAV-infected cells, viral double-stranded RNA (dsRNA) replication intermediates are sensed by cytosolic retinoic acid activated gene I (RIG-I)-like RNA (RLRs) (RIG-I and melanoma differentiation-associated protein 5 [MDA5]) as well as endosomal Toll-like receptor (TLR)3. However, the adaptor proteins mitochondria-associated antiviral protein (MAVS) and TIR-domain-containing adapter-inducing IFN-β (TRIF), and the regulatory subunit of the IκB kinase complex, NF-κB essential modulator (NEMO), are degraded by viral proteinases (), disrupting signals extending from RLRs and TLR3 such that little or no activated IFN-regulatory factor (IRF)3 and nuclear factor (NF)-κB cells reach responsive promoters in the nucleus, and very little or no IFNs are produced. (B) In contrast, in HEV-infected cells, HEV RNA is recognized by RIG-I and MDA5, and possibly by TLR3 as well. Signaling pathways may be impeded by open reading frame (ORF)1 papain-like cysteine protease (PCP) domain antagonism of RIG-I activation and X domain inhibition of IRF3 phosphorylation, but they are not disrupted and substantial amounts of IFNs (predominantly IFN-λ) are produced. Secreted IFNs bind to their receptors on the surface of infected cells and induce IFN-stimulated gene (ISG) expression via the Janus tyrosine kinase/signal transducers and activators of transcription (JAK/STAT) pathway in both an autocrine and paracrine fashion. Despite this activation of JAK/STAT signaling, HEV replication persists.
